Targeting phospholipase D in cancer, infection and neurodegenerative disorders
Targeting phospholipase D in cancer, infection and neurodegenerative disorders. H. Alex Brown, et al. Nat Rev Drug Discov. 2017 May;16(5):351-367. PMC6040825, Figure 10

Left panel: phospholipase D2 (PLD2)-generated phosphatidic acid (PtdOH) recruits and binds to AKT and subsequently promotes autophagy via beclin 1, as detailed in . During the process of autophagy, autophagosomes fuse with endosomes and lysosomes, which leads to their maturation into autolysosomes. These display the autophagy markers LC3 (light chain 3, also known as MAP1LC3) and p62 (also known as sequestosome 1). This process results in acidification and allows the autolysosome to digest captured cellular material such as viruses. The respective details of PLD1 and PLD2 activation are discussed elsewhere. Right panel: this shows a PLD1 pathway that affects pyrimidine biosynthesis and intracellular deoxyribonucleotide triphosphate (dNTP) levels via the enzyme CAD (which contains carbamoyl aspartate synthase, aspartate transcarbamylase and dihydro-orotase domains). PLD1 allosterically modulates the activity of mechanistic target of rapamycin (mTOR), which leads to the phosphorylation of CAD and enhances its catalytic activity. The subsequent production of pyrimidine nucleotides via the activation of CAD is independent of AKT. PLD1 inhibition, in turn, can lead to reductions in dNTP production.
